MNXR153398: Deoxyribose transport in via proton symporter

Reaction: PMF [side 1] + 2-deoxy-D-ribose [side 1] = PMF [side 2] + 2-deoxy-D-ribose [side 2]
Mass and charge balanced. Transport between compartments.

The same reaction in each source database:
- BiGG DRIBt2 (Deoxyribose transport in via proton symporter): H+ [cytosol] + Deoxyribose C5H10O4 [cytosol] = H+ [extracellular] + Deoxyribose C5H10O4 [extracellular]
- BiGG DRIBtpp (Deoxy D ribose transport via proton symport periplasm): H+ [cytosol] + Deoxyribose C5H10O4 [cytosol] = H+ [periplasm] + Deoxyribose C5H10O4 [periplasm]
- ModelSEED rxn12579 (TRANS-RXNAVI-26524.ce.brachyexp.2-DEOXYRIBOSE_2-DEOXYRIBOSE; Deoxyribose transport via proton symport; deoxyribose transport via proton symport): H+ [outside] + Thyminose [outside] = H+ [inside] + Thyminose [inside]
